YPK1 (SGD:S000001609)
Organism: Saccharomyces cerevisiae S288C
Type: Gene Ontology causal activity model

Annotated activities:
- YPK1 acts in glycerophospholipid metabolic process [PMID 25258318]
- YPK1 acts in eisosome assembly [PMID 18296441]
- YPK1 acts in negative regulation of phospholipid translocation [PMID 19966303]
- YPK1 acts in regulation of fungal-type cell wall organization [PMID 12221112]
- YPK1 acts in cellular response to acetate [PMID 27671892]
- YPK1 acts in negative regulation of sphingolipid biosynthetic process [PMID 22080611]
- YPK1 has protein serine/threonine kinase activity; input ORM2 [PMID 22080611]
- YPK1 has protein serine/threonine kinase activity; input FPS1 [PMID 26274562]
- YPK1 has protein serine/threonine kinase activity; input RPS5 [PMID 29352143]
- YPK1 has protein serine/threonine kinase activity; input ORM1 [PMID 22080611]
- YPK1 has protein serine/threonine kinase activity [PMID 10825204]
Other statements:
- YPK1 (located in cellular bud neck) [PMID 10825204]
- YPK1 (located in cytosol) [PMID 10825204]
- YPK1 (located in plasma membrane) [PMID 10825204]